Pathway figure: Subpathway Analysis based on Signaling-Pathway Impact Analysis of Signaling Pathway
Paper: Subpathway Analysis based on Signaling-Pathway Impact Analysis of Signaling Pathway. Xianbin Li, et al. PLoS One. 2015;10(7):e0132813. PMC4514860, F1
Candidate Homo sapiens genes, from OCR of the figure and alias matching: FN1, APC, SMAD4, SMAD3, BAMBI, SOST, SKP1, CUL1, RHOA, ROCK2

Caption: (A) The insulin-signal pathway with DEGs highlighted. (B) Gene network obtained by graphite package. (C) Sub Gene network corresponding to the MST for Minimal-spanning tree for ns = 4. (D) Sub Gene networks corresponding to the MST for Minimal-spanning tree for ns = 2. Red indicates an up-regulated gene and blue indicates a down-regulated gene. Reprinted from http://www.kegg.jp/kegg/kegg1.html under a CC BY license, with permission from Miwako Karikomi, original copyright 2013.
